Salb-GEM: Glycine, serine and threonine metabolism
Organism: Streptomyces albus J1074
12 reactions and 14 genes.
The model file names no subsystems; reactions are grouped by the subsystem or pathway that their identifiers have in BiGG, VMH, KEGG or MetaCyc, so a group may be only a fragment of its pathway.

- Betaine aldehyde + H2O + NAD+ → Glycine betaine + 2 H+ + NADH in the cytoplasm. betaine-aldehyde dehydrogenase (EC 1.2.1.8), encoded by XNR_0363 or XNR_1178 or XNR_1185 or XNR_3881 or XNR_4007 or XNR_5220. Included by getModelFromHomology
- L-2,4-Diaminobutanoate + 2-Oxoglutarate + H+ ⇌ L-Aspartate 4-semialdehyde + L-Glutamate in the cytoplasm. DABA aminotransferase (EC 2.6.1.76), encoded by XNR_1066 or XNR_2515 or XNR_4961. Included by getModelFromHomology
- 2-Oxoglutarate + Glycine ⇌ L-Glutamate + Glyoxylate in the cytoplasm. Glycine:2-oxoglutarate aminotransferase (EC 2.6.1.4, 2.6.1.44), encoded by XNR_4963. Additional reactions based on new genes from KEGG
- Glyoxylate + L-Serine ⇌ Glycine + Hydroxypyruvate in the cytoplasm. L-Serine:glyoxylate aminotransferase (EC 2.6.1.45), encoded by XNR_4963. Additional reactions based on new genes from KEGG
- Glycine + Lipoylprotein → S-Aminomethyldihydrolipoylprotein + CO2 in the cytoplasm. Glycine dehydrogenase (decarboxylating) (EC 1.4.4.2), encoded by XNR_5466. Included by getModelFromHomology
- Glycine + H+ + Succinyl-CoA ⇌ 5-Amino-4-oxopentanoate + CO2 + CoA in the cytoplasm. 5-aminolevulinate synthase (EC 2.3.1.37), no gene assigned. Included for functional fructose metabolism
- Pyruvate + L-Serine ⇌ L-Alanine + Hydroxypyruvate in the cytoplasm. L-Serine:pyruvate aminotransferase (EC 2.6.1.51), encoded by XNR_4963. Additional reactions based on new genes from KEGG
- H2O + O2 + Aminoacetone ⇌ Hydrogen peroxide + methylglyoxal + Ammonium in the cytoplasm. aminoacetone:oxygen oxidoreductase(deaminating) (EC 1.4.3.21, 1.4.3.4), encoded by XNR_5488. Additional reactions based on new genes from KEGG
- CO2 + Aminoacetone ⇌ L-2-Amino-3-oxobutanoate in the cytoplasm. L-2-amino-3-oxobutanoate decarboxylation (spontaneous) (EC 1.1.1.381), no gene assigned. Additional reactions based on new genes from KEGG
- L-Allo-threonine + NADP+ ⇌ L-2-Amino-3-oxobutanoate + H+ + NADPH in the cytoplasm. L-allo-threonine:NADP+ 3-oxidoreductase (EC 1.1.1.381), encoded by XNR_3548. Additional reactions based on new genes from KEGG
- 2-aminoprop-2-enoate + H2O ⇌ Ammonium + Pyruvate in the cytoplasm. 2-aminoacrylate aminohydrolase (EC 4.3.1.17), no gene assigned. Additional reactions based on new genes from KEGG
- D-serine ⇌ Ammonium + Pyruvate in the cytoplasm. D-serine ammonia-lyase (EC 4.3.1.18), encoded by XNR_4069. Additional reactions based on new genes from KEGG

Genes: XNR_0363, XNR_1178, XNR_1185, XNR_3881, XNR_4007, XNR_5220, XNR_1066, XNR_2515, XNR_4961, XNR_5466, XNR_5488, XNR_4069, XNR_4963, XNR_3548